Ortholog: uncharacterized protein
KEGG ortholog K09155

[Functional classification]
KEGG Orthology (KO) > Not Included in Pathway or Brite > Poorly characterized > Function unknown

[Cross-references]
COG: COG2461
